CoM-S-S-CoB (cpd02935) in ModelSEED biochemistry

formula C13H22NO10PS3, charge -4, mass 480.0; SMILES C[C@@H](OP(=O)([O-])[O-])[C@H](NC(=O)CCCCCCSSCCS(=O)(=O)[O-])C(=O)[O-]; InChIKey OBGQLHXSMIBYLN-PWSUYJOCSA-J

Synonyms: (2S,3S)-3-(phosphonatooxy)-2-({7-[(2-sulfonatoethyl)disulfanyl]heptanoyl}amino)butanoate; CoB-CoM heterodisulfide; CoB-S-S-CoM; Coenzyme M 7-mercaptoheptanoylthreonine-phosphate heterodisulfide; Coenzyme M-HTP heterodisulfide; N-{7-[(2-Sulfoethyl)dithio]heptanoyl}-3-O-phospho-L-threonine; N-{7-[(2-sulfoethyl)dithio]heptanoyl}-3-O-phospho-L-threonine; N-{7-[(2-sulfoethyl)dithio]heptanoyl}-O3-phospho-L-threonine

KEGG C04832; MetaCyc CPD-1282; ChEBI 58411; BiGG hsfd

Formed in:
- Methyl CoM + HTP <=> Methane + CoM-S-S-CoB (rxn03127, EC 2.8.4.1)
- Fumarate + CoM + HTP <=> Succinate + CoM-S-S-CoB (rxn40405, EC 1.3.4.1, 1.3.98.2)
- 2 H+ + CoM + HTP + 2 Reduced-ferredoxins <=> CoM-S-S-CoB + 2 H2 + 2 Oxidized-ferredoxins (rxn42401, EC 1.8.98.5)
- 2 H+ + CoM + HTP + 2 Oxidized-Factor-F420 + 2 Reduced-ferredoxins <=> CoM-S-S-CoB + 2 Oxidized-ferredoxins + 2 Reduced-Factor-F420 (rxn43076, EC 1.8.98.4)
- CoM + HTP + 2 Oxidized-ferredoxins <=> 2 H+ + CoM-S-S-CoB + 2 Reduced-ferredoxins (rxn43778, EC 1.8.7.3)
- 2 CO2 + CoM + HTP + 2 Reduced-ferredoxins <=> 2 Formate + CoM-S-S-CoB + 2 Oxidized-ferredoxins (rxn47799, EC 1.8.98.6)
- CoM + HTP + 2 oxidized [2Fe-2S]-[ferredoxin] <=> 2 H+ + CoM-S-S-CoB + 2 reduced [2Fe-2S]-[ferredoxin] (rxn53836)
- 4 H+ + CoM + HTP + 2 reduced [2Fe-2S]-[ferredoxin] + 2 oxidized coenzyme F420-(gamma-L-Glu)(n) <=> CoM-S-S-CoB + 2 oxidized [2Fe-2S]-[ferredoxin] + 2 reduced coenzyme F420-(gamma-L-Glu)(n) (rxn53959)
- 2 H+ + CoM + HTP + 2 reduced [2Fe-2S]-[ferredoxin] <=> CoM-S-S-CoB + 2 H2 + 2 oxidized [2Fe-2S]-[ferredoxin] (rxn53960)
- 2 CO2 + CoM + HTP + 2 reduced [2Fe-2S]-[ferredoxin] <=> 2 Formate + CoM-S-S-CoB + 2 oxidized [2Fe-2S]-[ferredoxin] (rxn53961)
Consumed in:
- CoM-S-S-CoB + Dihydromethanophenazine <=> CoM + HTP + Methanophenazine (rxn03126, EC 1.8.98.1)
- 2 H+ + CoM-S-S-CoB <=> CoM + HTP (rxn15959, EC 1.8.98.1)